SNX18P19 (Homo sapiens): relations recorded in Comparative Toxicogenomics Database

SNX18P19 is affected by mercury dibromide [PMID 26272509]; phenylmercury acetate [PMID 26272509].